Immunomodulatory Role of Thioredoxin Interacting Protein in Cancer’s Impediments: Current Understanding and Therapeutic Implications
Immunomodulatory Role of Thioredoxin Interacting Protein in Cancer’s Impediments: Current Understanding and Therapeutic Implications. Ramkumar Katturajan, et al. Vaccines (Basel). 2022 Nov;10(11):1902. PMC9699629, F1

Mechanistic actions of TXNIP on different immune cells drive cancer impediments. Note: Th17: T-helper 17; HIF: Hypoxia-inducible factors; GLUT1: glucose transporter 1; TXNIP: Thioredoxin-interacting protein; Trx: Thioredoxin; ROS: Reactive oxygen species; NAD+: Nicotinamide adenine dinucleotide; G6P: Glucose 6 phosphate; PPP: Pentose phosphate pathway; IL: Interleukin; NADPH: Nicotinamide adenine dinucleotide phosphate; PAX: Paired box protein; MIF: Macrophage inhibiting factor; NF-κB: Nuclear factor kappa B; NLRP: NLR family pyrin domain containing; HDAC: histone deacetylases.

Automatic matches of the figure's words to Homo sapiens gene names (unchecked): CD4, TXNIP, WAC, FAH, HAL
